31-norcycloartanone (cpd46432) in ModelSEED biochemistry

formula C29H48O, charge 0, mass 412.698; SMILES CC(C)CCC[C@@H](C)[C@H]1CC[C@@]2(C)[C@@H]3CC[C@H]4[C@H](C)C(=O)CC[C@@]45C[C@@]35CC[C@]12C; InChIKey MCZKAQHKWYEXEU-XJXRDSNCSA-N

Synonyms: (9beta)-4beta-demethyl-9,19-cyclolanost-3-one

MetaCyc CPD-22132

Formed in:
- NAD + (3beta,9beta)-4alpha-demethyl-4alpha-carboxy-9,19-cyclolanost-3-ol <=> NADH + CO2 + 31-norcycloartanone (rxn57503)
- NADP + 31-norcycloartanol <=> NADPH + H+ + 31-norcycloartanone (rxn59343)